Drug: Promethazine hydrochloride and dextromethorphan hydrobromide
KEGG drug D11854
Also called: Promethazine dm (TN)

[Properties]
  Component: Promethazine hydrochloride, Dextromethorphan hydrobromide

[Efficacy]
  Cold remedy

[Products]
  DEXTROMETHORPHAN HYDROBROMIDE AND PROMETHAZINE HYDROCHLORIDE (ATLANTIC BIOLOGICALS CORP.), PROMETHAZINE DM (PAI Holdings), PROMETHAZINE HYDROCHLORIDE AND DEXTROMETHORPHAN HYDROBROMIDE (A-S Medication Solutions), PROMETHAZINE HYDROCHLORIDE AND DEXTROMETHORPHAN HYDROBROMIDE (A-S Medication Solutions), PROMETHAZINE HYDROCHLORIDE AND DEXTROMETHORPHAN HYDROBROMIDE (A-S Medication Solutions), PROMETHAZINE HYDROCHLORIDE AND DEXTROMETHORPHAN HYDROBROMIDE (ANI Pharmaceuticals), PROMETHAZINE HYDROCHLORIDE AND DEXTROMETHORPHAN HYDROBROMIDE (Amneal Pharmaceuticals LLC), PROMETHAZINE HYDROCHLORIDE AND DEXTROMETHORPHAN HYDROBROMIDE (Asclemed USA), PROMETHAZINE HYDROCHLORIDE AND DEXTROMETHORPHAN HYDROBROMIDE (Bryant Ranch Prepack), PROMETHAZINE HYDROCHLORIDE AND DEXTROMETHORPHAN HYDROBROMIDE (Cosette Pharmaceuticals), PROMETHAZINE HYDROCHLORIDE AND DEXTROMETHORPHAN HYDROBROMIDE (Cranbury Pharmaceuticals), PROMETHAZINE HYDROCHLORIDE AND DEXTROMETHORPHAN HYDROBROMIDE (Wockhardt USA LLC.), PROMETHAZINE HYDROCHLORIDE AND DEXTROMETHORPHAN HYDROBROMIDE (Xttrium Laboratories), PROMETHAZINE HYDROCHLORIDE AND DEXTROMETHORPHAN HYDROBROMIDE ORAL (A-S Medication Solutions), PROMETHAZINE HYDROCHLORIDE AND DEXTROMETHORPHAN HYDROBROMIDE ORAL SOLUTION (ATLANTIC BIOLOGICALS CORP.), PROMETHAZINE HYDROCHLORIDE AND DEXTROMETHORPHAN HYDROBROMIDE ORAL SOLUTION (NuCare Pharmaceuticals), PROMETHAZINE HYDROCHLORIDE AND DEXTROMETHORPHAN HYDROBROMIDE ORAL SOLUTION (Preferred Pharmaceuticals), PROMETHAZINE HYDROCHLORIDE AND DEXTROMETHORPHAN HYDROBROMIDE ORAL SOLUTION (Proficient Rx LP), PROMETHAZINE HYDROCHLORIDE AND DEXTROMETHORPHAN HYDROBROMIDE ORAL SOLUTION (Slate Run Pharmaceuticals)

[Classification]
  USP drug classification > Respiratory Tract/Pulmonary Agents > Cold-Cough > Dextromethorphan Hydrobromide/ Promethazine Hydrochloride

[Comment]
  Product: D11854<US>

[Cross-references]
  PubChem: 433774529
